Glycan: (GlcA)1 (Cer)1
KEGG glycan G12554

Properties
  Mass: 176.1 (Cer)
  Composition: (GlcA)1 (Cer)1

Classification
  Lipids > SP  Sphingolipids > SP06 Acidic glycosphingolipids > SP0603 Glucuronosphingolipids

Cross-references
  CCSD
  GlyTouCan: G93723GS
